NDUFA11 (NADH dehydrogenase (ubiquinone) 1 alpha subcomplex, 11, 14.7kDa)
Signalling relations curated in SPIKE. Organism: Homo sapiens.

- Member of: HP subcomplex (complex)